Type: synthetic organic

Targets:
1. NADPH oxidase 1 [NOX1] (inhibitor, inhibition; pIC50 4.4; human; PMID 26118714)
2. NADPH oxidase 4 [NOX4] (inhibitor, inhibition; pIC50 5.3; human; PMID 26118714)

Ligand: GLX351322